Caption: (A) Glucose (Glc) and glutamine (Gln) enter the cell via dedicated transporters. In the cytosol, Glc is converted in the glycolysis pathway into pyruvate (Pyr), which is transported to the mitochondrial matrix by the mitochondrial Pyr carrier (MPC). Alternatively, Pyr can be converted into lactate (Lac) by the action of lactate dehydrogenase (LDH). Inside the mitochondrial matrix, Pyr is converted in to acetyl coenzyme A (acetyl‐CoA; not shown) by pyruvate dehydrogenase (PDH) to enter the tricarboxylic acid (TCA) cycle. The latter supplies the oxidative phosphorylation system (OXPHOS) with substrates in the form of reduced nicotinamide adenine dinucleotide (NADH) and reduced flavin adenine dinucleotide (FADH 2). In addition, Gln can enter the mitochondrial matrix where it is converted by glutaminase into glutamate (not shown), a TCA cycle substrate. Also fatty acids can enter the mitochondrial matrix and enter the TCA cycle following their conversion into acetyl‐CoA (not shown). In healthy cells, the conversion of Glc into Pyr and its further metabolic conversion by the TCA and OXPHOS system constitute the major pathway for ATP generation (marked in red). (B) The mitochondrial electron transport chain (ETC) consists of 4 multisubunit protein complexes (complex I to IV) that are embedded in the mitochondrial inner membrane (MIM). Electrons are donated by NADH (at complex I) and FADH 2 (at complex II) to coenzyme Q10 (Q), which transports them to complex III. From thereon, electrons are transported to complex IV by cytochrome c (c) where they are donated to molecular oxygen (O2). Although not discussed here, in addition to the ETC complexes also other proteins can provide coenzyme Q10 and cytochrome c with electrons (red boxes) in a tissue‐dependent manner. During electron transport, energy is liberated and used expel protons (H+) from the mitochondrial matrix intro the inter‐membrane space (IMS) between the MIM and mitochondrial outer membrane (MOM). As a consequence, the mitochondrial matrix displays an increased pH and the MIM has a highly negative‐inside membrane potential (Δψ). (C) Together, the pH (ΔpH) and potential difference (Δψ) across the MIM determine the magnitude of the proton‐motive force (PMF), which is used by the FoF1‐ATPase (complex V) to drive mitochondrial ATP production from inorganic phosphate (Pi) and ADP. In addition to ATP generation, virtually all other mitochondrial processes including ion exchange and pre‐protein import require a proper ΔpH and/or Δψ. The magnitude of the PMF not only depends on the combined action of the ETC and complex V (i.e., the oxidative phosphorylation system; OXPHOS) but also is affected by other electrogenic systems. These include uncoupling proteins (UCPs), the Pi transporter (PiT), and the adenine nucleotide translocator (ANT). This figure was compiled based on (Koopman et al, ; Valsecchi et al, ; Liemburg‐Apers et al, ; Koopman et al, , and Liemburg‐Apers et al, ).
Paper: Mitochondrial disorders in children: toward development of small‐molecule treatment strategies. Werner JH Koopman, et al. EMBO Mol Med. 2016 Apr;8(4):311-327. PMC4818752, Figure 1
Pathway figure: Mitochondrial disorders in children: toward development of small‐molecule treatment strategies
